Ganglioside GT1a alpha(d20:0)
=============================

SwissLipids class SLM:000758589.
Synonyms: N-acetyl-alpha-neuraminosyl-(2->3)-beta-D-galactosyl-(1->3)-[N-acetyl-alpha-neuraminosyl-(2->6)]-N-acetyl-beta-D-galactosaminyl-(1->4)-[N-acetyl-alpha-neuraminosyl-(2->3)]-beta-D-galactosyl-(1->4)-beta-D-glucosyl-(1<->1')-ceramide(d20:0)(3-)
Parent class: Ganglioside GT1a alpha
Formula: C80H133N5O47R
SMILES: [C@@]1(O[C@H]2[C@H]([C@H](O[C@H]([C@@H]2O)O[C@@H]3[C@H](O[C@@H](OC[C@@H]([C@@H](CCCCCCCCCCCCCCCCC)O)NC(=O)*)[C@@H]([C@H]3O)O)CO)CO)O[C@H]4[C@@H]([C@H]([C@@H](O)[C@H](O4)CO[C@]5(O[C@]([C@@H]([C@H](C5)O)NC(C)=O)([C@@H]([C@H](O)CO)O)[H])C([O-])=O)O[C@@H]6O[C@@H]([C@@H]([C@@H]([C@H]6O)O[C@]7(O[C@]([C@@H]([C@H](C7)O)NC(C)=O)([C@@H]([C@@H](CO)O)O)[H])C([O-])=O)O)CO)NC(C)=O)(O[C@]([C@H](NC(=O)C)[C@H](C1)O)([C@@H]([C@H](O)CO)O)[H])C([O-])=O
ChEBI: CHEBI:141728
Lipid structures in the class: 85